Organism: Homo sapiens

Regulation collected from pathway and interaction resources:
TYROBP (TYRO protein tyrosine kinase-binding protein) acts on [this gene product] [Cellinker, HINT, HPRD, InnateDB, LRdb; PMID 18192027, 10799849, 11602640]
CIRBP (Cold-inducible RNA-binding protein) acts on [this gene product] [connectomeDB2020; PMID 32027618, 32506691]
PGLYRP1 (Peptidoglycan recognition protein 1) acts on [this gene product] [InnateDB, connectomeDB2020; PMID 25595774]
Signalling regulators without a cited paper, each inhibits [this gene product]: LAT2 [Wang]
Signalling regulators without a cited paper, each activates [this gene product]: TLR1 [Wang]
NFKB1 complex induces transcription of [this gene product] [ExTRI, NTNU.Curated; PMID 17634956, 22890222]
NFKB1+NFKB2 complex induces transcription of [this gene product] [ExTRI, NTNU.Curated; PMID 17634956, 22890222]
NFKB1+REL complex induces transcription of [this gene product] [ExTRI, NTNU.Curated; PMID 17634956, 22890222]
NFKB1+RELA complex induces transcription of [this gene product] [ExTRI, NTNU.Curated; PMID 17634956, 22890222]
NFKB1+RELB complex induces transcription of [this gene product] [ExTRI, NTNU.Curated; PMID 17634956, 22890222]
NFKB2 complex induces transcription of [this gene product] [ExTRI, NTNU.Curated; PMID 17634956, 22890222]
NFKB2+REL complex induces transcription of [this gene product] [ExTRI, NTNU.Curated; PMID 17634956, 22890222]
NFKB2+RELA complex induces transcription of [this gene product] [ExTRI, NTNU.Curated; PMID 17634956, 22890222]
NFKB2+RELB complex induces transcription of [this gene product] [ExTRI, NTNU.Curated; PMID 17634956, 22890222]
REL complex induces transcription of [this gene product] [ExTRI, NTNU.Curated; PMID 17634956, 22890222]
RELA complex induces transcription of [this gene product] [ExTRI, NTNU.Curated; PMID 17634956, 22890222]
RELA+RELB complex induces transcription of [this gene product] [ExTRI, NTNU.Curated; PMID 17634956, 22890222]
RELB complex induces transcription of [this gene product] [ExTRI, NTNU.Curated; PMID 17634956, 22890222]
REL+RELA complex induces transcription of [this gene product] [ExTRI, NTNU.Curated; PMID 17634956, 22890222]
REL+RELB complex induces transcription of [this gene product] [ExTRI, NTNU.Curated; PMID 17634956, 22890222]
ATF3 (Cyclic AMP-dependent transcription factor ATF-3) induces transcription of [this gene product] [ExTRI, NTNU.Curated; PMID 21421043]
RELA (Transcription factor p65) induces transcription of [this gene product] [ExTRI, NTNU.Curated; PMID 22890222]
hsa-miR-150 targets the mRNA of [this gene product] [miRTarBase; PMID 37326693]
Binding partners, no direction known: [this gene product] [HINT, HPRD; PMID 14656437, 15351648]

Intercellular roles and location: adhesion, cell adhesion, cell surface, extracellular, intracellular, plasma membrane, plasma membrane transmembrane, receptor, secreted, transmembrane, transmembrane predicted

Target: TREM1
Identifier: Q9NP99
Protein name: Triggering receptor expressed on myeloid cells 1